Reaction: Pentaglutamyl folate (DHF) [side 1] = Pentaglutamyl folate (DHF) [side 2]
Mass and charge balanced. Transport between compartments.

The same reaction in each source database:
- BiGG: Pentaglutamyl folate (DHF) [lysosome] = Pentaglutamyl folate (DHF) [cytosol]
- BiGG: Pentaglutamyl folate (DHF) [model boundary] = Pentaglutamyl folate (DHF) [extracellular]

Names: 5-glutamyl-DHF transport, lysosomal; Pentaglutamyl folate (DHF) exchange

Source identifiers: BiGG 5DHFtl, BiGG EX_5dhf_e
MetaNetX MNXR95068
